Regulon: NRG1 regulon (part 2 of 4)
Species: Candida albicans SC5314
Database: YEASTRACT+
Systematic name: C7_04230W_A
Product: Nrg1p
Targets: 6044 genes: 4 with DNA binding evidence, 6044 with expression evidence, 4 with both
Sign: positive means that the factor raises the gene's expression

C2_00350W_A, C2_00360C_A, C2_00390C_A, C2_00400C_A, C2_00410C_A, C2_00420W_A, C2_00490W_A, C2_00510W_A, C2_00540W_A, C2_00550W_A, C2_00560W_A, RSC58, C2_00590W_A, C2_00600C_A, C2_00620C_A, C2_00630C_A, C2_00640W_A, C2_00650W_A, C2_00690W_A, C2_00700W_A, C2_00730C_A, C2_00740C_A, C2_00750W_A, C2_00760C_A, C2_00770W_A,
C2_00790C_A, C2_00810C_A, C2_00820W_A, RSC4, C2_00840W_A, C2_00860C_A, C2_00870W_A, C2_00880W_A, C2_00890W_A, C2_00900W_A, C2_00920W_A, C2_00940W_A, C2_01030W_A, C2_01040W_A, C2_01050W_A, C2_01060C_A, C2_01070W_A, C2_01140C_A, C2_01160W_A, VPS54, C2_01190C_A, C2_01220W_A, C2_01230W_A, C2_01240C_A, C2_01250W_A,
C2_01260W_A, C2_01310W_A, RPN9, C2_01340W_A, NRI1, ENT2, C2_01420C_A, C2_01440C_A, C2_01450C_A, C2_01460C_A, C2_01490C_A, C2_01500W_A, C2_01510C_A, C2_01530C_A, C2_01540W_A, C2_01570W_A, C2_01630W_A, C2_01650W_A, C2_01660C_A, C2_01680C_A, C2_01690W_A, C2_01720C_A, C2_01730W_A, C2_01740C_A, C2_01750C_A,
C2_01760C_A, C2_01800W_A, C2_01820C_A, C2_01860C_A, C2_01870C_A, C2_01900C_A, C2_01910W_A, C2_01920C_A, C2_01930C_A, C2_01960C_A, C2_02000W_A, C2_02020W_A, C2_02040W_A, C2_02050C_A, C2_02090W_A, C2_02110C_A, C2_02120W_A, C2_02130C_A, C2_02140C_A, C2_02150C_A, C2_02170W_A, ZRT3, C2_02190C_A, ZRC1, C2_02220C_A,
C2_02230C_A, C2_02260W_A, C2_02270C_A, C2_02280W_A, C2_02290C_A, C2_02300W_A, C2_02310W_A, C2_02330W_A, C2_02360C_A, C2_02390W_A, C2_02410W_A, C2_02420C_A, VAM6, C2_02490C_A, C2_02500W_A, C2_02520W_A, C2_02530W_A, C2_02540W_A, C2_02550C_A, C2_02570W_A, C2_02580W_A, SDH8, C2_02630W_A, BNA32, C2_02650C_A,
C2_02660W_A, C2_02670C_A, C2_02700C_A, C2_02710C_A, C2_02720W_A, ECS3, C2_02750C_A, MUD2, C2_02790C_A, C2_02800W_A, C2_02820C_A, C2_02840C_A, C2_02870W_A, ERI1, C2_02920W_A, C2_02930C_A, BNA31, C2_02960C_A, C2_03000C_A, C2_03020C_A, C2_03110W_A, C2_03130W_A, C2_03140C_A, C2_03150C_A, C2_03170W_A,
C2_03210W_A, C2_03260W_A, C2_03290W_A, C2_03340W_A, C2_03360W_A, C2_03410W_A, C2_03420C_A, C2_03450W_A, C2_03460C_A, C2_03490C_A, C2_03500W_A, C2_03530W_A, C2_03550C_A, C2_03560C_A, C2_03570C_A, C2_03630W_A, MNN42, C2_03700W_A, MNN41, C2_03760C_A, C2_03780C_A, C2_03800C_A, C2_03830W_A, SMX2, C2_03890W_A,
C2_03900C_A, C2_03910C_A, SNF6, C2_03950W_A, C2_03970W_A, C2_04000C_A, C2_04080W_A, C2_04090W_A, C2_04100W_A, C2_04110W_A, C2_04120C_A, C2_04130W_A, C2_04160W_A, C2_04170C_A, C2_04180C_A, RIM111, C2_04300C_A, C2_04320W_A, C2_04330C_A, C2_04340C_A, CWR1, TIF33, C2_04380C_A, CIS303, C2_04400W_A,
C2_04410W_A, C2_04430W_A, C2_04440W_A, C2_04450W_A, C2_04480W_A, C2_04490W_A, C2_04500W_A, C2_04520C_A, C2_04570W_A, C2_04620W_A, C2_04670W_A, C2_04700C_A, C2_04730W_A, C2_04740C_A, C2_04750W_A, C2_04770W_A, C2_04780W_A, C2_04790C_A, C2_04820W_A, C2_04830W_A, C2_04850C_A, C2_04870C_A, C2_04960C_A, C2_04990W_A, C2_05020W_A,
C2_05040C_A, C2_05050C_A, C2_05060C_A, C2_05080C_A, C2_05130W_A, C2_05160C_A, C2_05170W_A, C2_05220C_A, C2_05270W_A, C2_05290C_A, C2_05300C_A, C2_05330C_A, C2_05350C_A, C2_05380W_A, C2_05390C_A, C2_05400W_A, C2_05410W_A, C2_05480C_A, C2_05490W_A, C2_05510C_A, C2_05520W_A, C2_05530C_A, SNP1, ECS2, C2_05560W_A,
C2_05570C_A, C2_05580W_A, C2_05590C_A, C2_05640W_A, C2_05670C_A, C2_05710C_A, OSH4, C2_05750W_A, C2_05760C_A, C2_05770W_A, C2_05800C_A, C2_05810W_A, C2_05820W_A, C2_05830C_A, C2_05840W_A, C2_05850C_A, C2_05860C_A, C2_05870W_A, C2_05900W_A, C2_05910W_A, C2_05960C_A, C2_05980C_A, C2_05990C_A, C2_06030W_A, C2_06040C_A,
C2_06080C_A, C2_06090W_A, PPX1, C2_06120C_A, C2_06140C_A, C2_06160W_A, C2_06200C_A, C2_06230W_A, C2_06260W_A, C2_06270W_A, C2_06280C_A, YHC1, C2_06320W_A, C2_06350C_A, C2_06430C_A, C2_06440C_A, C2_06480W_A, C2_06490W_A, C2_06510W_A, C2_06520C_A, C2_06530W_A, CIS302, C2_06570C_A, SKY2, C2_06610C_A,
C2_06620W_A, C2_06630C_A, C2_06650C_A, C2_06660W_A, C2_06710W_A, C2_06740W_A, C2_06750C_A, C2_06760C_A, C2_06770W_A, C2_06780C_A, C2_06790W_A, C2_06800C_A, C2_06850W_A, C2_06890C_A, C2_06920C_A, C2_06930C_A, C2_06950C_A, C2_06980W_A, C2_06990W_A, C2_07000W_A, C2_07010W_A, C2_07020C_A, C2_07030C_A, C2_07040W_A, HSH49,
ZTA1, C2_07080C_A, SNF12, C2_07110C_A, C2_07140W_A, C2_07180W_A, C2_07190C_A, C2_07200W_A, C2_07220W_A, C2_07240C_A, C2_07250C_A, C2_07270W_A, C2_07280W_A, C2_07290W_A, C2_07360W_A, C2_07370W_A, C2_07390C_A, C2_07410W_A, C2_07420W_A, C2_07430C_A, C2_07440C_A, C2_07510W_A, NAM8, C2_07540W_A, C2_07550W_A,
C2_07580W_A, C2_07610C_A, C2_07620W_A, C2_07630C_A, C2_07640W_A, C2_07650C_A, C2_07680W_A, C2_07690W_A, C2_07700C_A, C2_07710W_A, C2_07720C_A, C2_07740W_A, C2_07760W_A, C2_07770C_A, C2_07790C_A, C2_07800W_A, C2_07810W_A, C2_07840W_A, C2_07860W_A, C2_07910C_A, C2_07920W_A, C2_07980W_A, C2_08020C_A, C2_08030W_A, C2_08060W_A,
C2_08090W_A, C2_08100W_A, C2_08150W_A, C2_08160C_A, C2_08170W_A, C2_08180C_A, C2_08200W_A, C2_08260W_A, YCK22, C2_08320C_A, C2_08330W_A, C2_08340C_A, C2_08350C_A, C2_08380C_A, C2_08390W_A, C2_08400C_A, C2_08420W_A, C2_08450W_A, C2_08460C_A, C2_08510W_A, C2_08520C_A, C2_08530C_A, C2_08540C_A, C2_08580W_A, C2_08620W_A,
C2_08630C_A, C2_08650W_A, C2_08660C_A, C2_08690C_A, C2_08700C_A, C2_08720W_A, C2_08740W_A, C2_08750W_A, C2_08770C_A, C2_08830W_A, C2_08840W_A, C2_08850C_A, FPK1, IRF1, C2_08900W_A, C2_08910C_A, C2_08920W_A, RPN12, C2_08950W_A, C2_08960C_A, C2_08990C_A, C2_09000C_A, C2_09030W_A, C2_09040W_A, C2_09050C_A,
C2_09070C_A, C2_09100C_A, C2_09110C_A, C2_09160W_A, C2_09180W_A, C2_09240C_A, C2_09250W_A, C2_09280C_A, C2_09290W_A, C2_09310C_A, PPR11, C2_09420W_A, RHA1, C2_09480W_A, C2_09500W_A, C2_09510C_A, C2_09560C_A, C2_09570C_A, C2_09590C_A, C2_09600C_A, C2_09610W_A, C2_09620W_A, C2_09630C_A, C2_09650W_A, C2_09660W_A,
C2_09670C_A, C2_09680W_A, C2_09690C_A, C2_09710C_A, C2_09760W_A, C2_09780C_A, COE1, C2_09800C_A, C2_09810C_A, C2_09820W_A, C2_09830C_A, C2_09850C_A, C2_09860C_A, C2_09870W_A, C2_09880C_A, C2_09910C_A, C2_09920W_A, C2_09930W_A, C2_09960W_A, C2_09970C_A, C2_09980W_A, C2_10000C_A, C2_10010C_A, C2_10020C_A, C2_10050W_A,
C2_10060C_A, C2_10070W_A, PPR7, C2_10120W_A, C2_10130W_A, UBP8, ECS1, C2_10160W_A, C2_10170C_A, C2_10200W_A, MET32, C2_10300C_A, C2_10320C_A, C2_10330C_A, C2_10460C_A, C2_10470C_A, MIG2, C2_10600W_A, C2_10630W_A, C2_10650W_A, C2_10670W_A, C2_10680W_A, C2_10700C_A, C2_10720C_A, C2_10730W_A,
C2_10740C_A, ORC2, C2_10790C_A, C2_10810W_A, C2_10820C_A, C2_10830W_A, C2_10850C_A, C2_10860C_A, C2_10870W_A, C3_00010C_A, C3_00030C_A, C3_00050C_A, C3_00100W_A, C3_00130C_A, C3_00160C_A, C3_00170C_A, C3_00210C_A, C3_00230C_A, C3_00270C_A, C3_00300W_A, C3_00310C_A, C3_00340W_A, C3_00360W_A, C3_00380C_A, C3_00390W_A,
C3_00400C_A, C3_00410C_A, C3_00420W_A, C3_00440W_A, C3_00450C_A, C3_00470W_A, C3_00500C_A, C3_00510W_A, C3_00520W_A, C3_00530C_A, C3_00570C_A, C3_00610W_A, C3_00620C_A, C3_00630W_A, C3_00640W_A, C3_00660W_A, C3_00730W_A, C3_00790W_A, C3_00830C_A, C3_00840C_A, EIS1, C3_00890C_A, C3_00910W_A, C3_00940W_A, C3_00950C_A,
NDU1, C3_00990C_A, C3_01020W_A, C3_01060W_A, C3_01070C_A, C3_01090W_A, C3_01100W_A, MNE1, C3_01120W_A, C3_01130C_A, C3_01140W_A, C3_01150C_A, C3_01170W_A, C3_01180C_A, C3_01190C_A, C3_01210C_A, C3_01220W_A, C3_01230C_A, C3_01260C_A, C3_01280W_A, C3_01310W_A, C3_01340W_A, C3_01420C_A, C3_01430W_A, C3_01440C_A,
C3_01510W_A, C3_01520C_A, C3_01540W_A, C3_01560W_A, C3_01570W_A, C3_01590W_A, C3_01610W_A, C3_01620W_A, C3_01640C_A, C3_01660W_A, C3_01670W_A, C3_01680C_A, C3_01690W_A, C3_01720C_A, C3_01740C_A, SCM3, C3_01780C_A, C3_01790C_A, C3_01800C_A, C3_01820W_A, C3_01850W_A, PAL1, C3_01900C_A, PMP3, C3_01940C_A,
C3_01950C_A, C3_01970C_A, C3_02010C_A, C3_02020W_A, C3_02030W_A, C3_02040C_A, C3_02060W_A, C3_02070C_A, C3_02080W_A, C3_02090C_A, C3_02120W_A, C3_02140C_A, PSP2, C3_02180C_A, C3_02190C_A, C3_02200W_A, C3_02210C_A, C3_02250C_A, C3_02260C_A, C3_02270W_A, C3_02290W_A, C3_02330C_A, C3_02340W_A, C3_02350W_A, C3_02360C_A,
C3_02390W_A, C3_02410C_A, PET111, STH1, YSY6, C3_02570W_A, C3_02580C_A, C3_02620C_A, C3_02630C_A, C3_02660W_A, C3_02670W_A, C3_02690C_A, C3_02710W_A, C3_02720W_A, C3_02750W_A, C3_02760C_A, C3_02770C_A, C3_02790W_A, NSG2, C3_02840W_A, C3_02850C_A, C3_02870C_A, C3_02880W_A, C3_02890C_A, C3_02900W_A,
C3_02910W_A, C3_02920W_A, C3_02930W_A, WSS1, C3_02980C_A, C3_02990C_A, C3_03000W_A, C3_03020W_A, BET5, C3_03070W_A, C3_03080W_A, C3_03100C_A, C3_03110W_A, C3_03130C_A, C3_03150W_A, C3_03160C_A, C3_03190C_A, C3_03200C_A, C3_03210W_A, C3_03230C_A, DNF1, C3_03260W_A, C3_03270W_A, MSL5, C3_03310C_A,
C3_03330C_A, C3_03340C_A, C3_03370C_A, C3_03380W_A, C3_03410C_A, C3_03430C_A, C3_03440C_A, C3_03460C_A, C3_03470W_A, C3_03510C_A, C3_03530W_A, C3_03540W_A, C3_03560W_A, C3_03570C_A, PHB12, C3_03620C_A, C3_03670W_A, C3_03680W_A, C3_03690W_A, C3_03740W_A, C3_03760W_A, C3_03780W_A, C3_03820C_A, C3_03830W_A, C3_03840C_A,
C3_03860W_A, C3_03920W_A, C3_03930W_A, C3_03980C_A, QCR6, C3_04100W_A, C3_04120C_A, C3_04130W_A, C3_04170W_A, C3_04190W_A, C3_04210W_A, C3_04230W_A, C3_04260W_A, C3_04330C_A, C3_04350C_A, C3_04360W_A, C3_04370C_A, SNU13, C3_04410C_A, C3_04420W_A, C3_04440C_A, C3_04460W_A, C3_04510W_A, C3_04540C_A, C3_04590W_A,
C3_04620C_A, C3_04630W_A, C3_04650W_A, C3_04690C_A, C3_04700W_A, C3_04720C_A, C3_04730C_A, C3_04740C_A, C3_04750W_A, C3_04780C_A, C3_04790W_A, C3_04800C_A, C3_04810C_A, C3_04840C_A, C3_04870W_A, C3_04920C_A, NUS1, C3_04970C_A, C3_05010C_A, C3_05020W_A, C3_05060W_A, C3_05080W_A, C3_05090C_A, C3_05110W_A, C3_05120C_A,
C3_05140C_A, C3_05150W_A, C3_05160C_A, C3_05250C_A, C3_05280C_A, C3_05290C_A, C3_05300C_A, C3_05320W_A, C3_05330C_A, C3_05360C_A, C3_05380W_A, C3_05400C_A, C3_05410W_A, RTK1, C3_05430W_A, C3_05440C_A, C3_05450C_A, C3_05460W_A, C3_05510W_A, C3_05540C_A, C3_05550C_A, C3_05640W_A, C3_05660C_A, C3_05680W_A, C3_05750C_A,
C3_05760W_A, C3_05790C_A, C3_05800W_A, C3_05840W_A, C3_05850W_A, C3_05860C_A, C3_05880C_A, C3_05900W_A, C3_05940C_A, C3_05950W_A, HAL3, C3_05990C_A, C3_06040W_A, C3_06050C_A, C3_06110C_A, C3_06140W_A, C3_06150W_A, C3_06240C_A, C3_06260C_A, C3_06270C_A, C3_06280W_A, C3_06290W_A, C3_06350W_A, C3_06370C_A, C3_06400C_A,
C3_06410C_A, C3_06420C_A, C3_06440W_A, C3_06490W_A, C3_06520C_A, C3_06530W_A, C3_06540C_A, C3_06550C_A, C3_06560W_A, C3_06600C_A, C3_06610W_A, C3_06630W_A, C3_06640W_A, C3_06660C_A, C3_06670C_A, C3_06680C_A, C3_06690C_A, C3_06700C_A, C3_06710W_A, C3_06730W_A, C3_06740W_A, C3_06750W_A, C3_06760W_A, C3_06800C_A, C3_06810W_A,
TAF12, C3_06830C_A, C3_06860C_A, IML3, C3_06920W_A, C3_06940W_A, C3_06950W_A, C3_06970W_A, C3_06990W_A, C3_07030C_A, C3_07050W_A, C3_07070C_A, C3_07100C_A, C3_07110W_A, C3_07120W_A, C3_07130W_A, C3_07140C_A, C3_07170C_A, DRS2, C3_07240W_A, C3_07280C_A, C3_07290W_A, C3_07330W_A, C3_07350W_A, C3_07370W_A,
C3_07380W_A, C3_07390C_A, C3_07400W_A, C3_07420W_A, C3_07430W_A, C3_07450C_A, C3_07460W_A, EVP1, PRP19, C3_07490W_A, C3_07540C_A, C3_07550C_A, C3_07570C_A, C3_07580W_A, C3_07590W_A, C3_07600W_A, C3_07630C_A, C3_07650C_A, RAD4, C3_07670W_A, HIR3, C3_07690C_A, C3_07700W_A, C3_07740W_A, C3_07760C_A,
C3_07770C_A, C3_07800C_A, C3_07820W_A, C3_07850W_A, C3_07880C_A, C3_07900C_A, C3_07910W_A, C3_07920W_A, C3_07930C_A, C3_07940W_A, VMA6, C4_00030C_A, C4_00050W_A, C4_00060W_A, C4_00070C_A, C4_00080C_A, C4_00100C_A, C4_00170W_A, C4_00190W_A, C4_00210W_A, C4_00230W_A, C4_00260W_A, C4_00290C_A, C4_00320C_A, C4_00330C_A,
C4_00380W_A, C4_00390W_A, C4_00410W_A, C4_00420C_A, C4_00460C_A, C4_00470C_A, C4_00490W_A, C4_00500W_A, C4_00530C_A, MMM1, C4_00580W_A, C4_00590C_A, C4_00610W_A, C4_00660W_A, C4_00680W_A, C4_00690C_A, C4_00700C_A, C4_00710W_A, C4_00730C_A, C4_00740W_A, C4_00750C_A, C4_00770C_A, YPP1, C4_00800W_A, C4_00810C_A,
C4_00820W_A, C4_00840W_A, C4_00850C_A, C4_00860C_A, C4_00880W_A, C4_00910C_A, C4_00920C_A, C4_00940W_A, C4_00950C_A, SMF11, C4_01020C_A, C4_01090C_A, C4_01120C_A, C4_01130C_A, C4_01140C_A, C4_01220C_A, C4_01230C_A, C4_01240C_A, C4_01280C_A, C4_01290W_A, C4_01300W_A, C4_01310W_A, C4_01340W_A, C4_01420W_A, C4_01430C_A,
C4_01460C_A, C4_01470W_A, C4_01500W_A, C4_01510W_A, C4_01560C_A, C4_01650C_A, C4_01660W_A, TAP42, C4_01710C_A, C4_01720C_A, C4_01730C_A, C4_01760W_A, C4_01780C_A, ATG11, C4_01800W_A, C4_01820C_A, C4_01830C_A, C4_01840C_A, C4_01860C_A, C4_01910W_A, C4_01930C_A, C4_01950W_A, C4_01960C_A, C4_01970W_A, C4_01990W_A,
C4_02040W_A, C4_02080W_A, C4_02090C_A, GPI14, C4_02110W_A, C4_02150C_A, C4_02160C_A, C4_02170C_A, C4_02190C_A, C4_02200C_A, C4_02210W_A, HQD2, C4_02240C_A, C4_02260C_A, C4_02330C_A, C4_02340W_A, C4_02400C_A, C4_02420C_A, C4_02430W_A, C4_02450W_A, C4_02460W_A, PRE7, C4_02510W_A, C4_02520C_A, C4_02570C_A,
C4_02580W_A, SLX4, CAC1, C4_02620C_A, C4_02660W_A, C4_02670W_A, C4_02680C_A, C4_02690W_A, C4_02700W_A, C4_02720C_A, C4_02740W_A, C4_02770C_A, C4_02780W_A, C4_02820W_A, C4_02850W_A, C4_02860W_A, C4_02880C_A, C4_02920W_A, C4_02930W_A, C4_02950C_A, C4_02960W_A, C4_03000C_A, MGM1, C4_03040W_A, C4_03050C_A,
C4_03080W_A, C4_03090W_A, DNF3, C4_03130W_A, C4_03140C_A, C4_03150W_A, C4_03160C_A, C4_03170W_A, C4_03190W_A, C4_03200C_A, C4_03230C_A, C4_03290W_A, C4_03300C_A, C4_03310C_A, C4_03320W_A, CPD2, AIF1, C4_03370C_A, C4_03400W_A, C4_03410W_A, C4_03460C_A, C4_03480C_A, C4_03490C_A, C4_03500C_A, C4_03530W_A,
C4_03560W_A, C4_03580W_A, C4_03600C_A, C4_03680C_A, C4_03690C_A, C4_03700W_A, C4_03710C_A, C4_03720C_A, C4_03730C_A, C4_03740W_A, C4_03750C_A, C4_03760W_A, C4_03770W_A, C4_03780C_A, C4_03810W_A, C4_03830W_A, C4_03850W_A, C4_03860C_A, C4_03870C_A, C4_03880W_A, C4_03920W_A, C4_03930C_A, C4_03950C_A, C4_03960W_A, C4_03990C_A,
C4_04010W_A, C4_04020C_A, C4_04040W_A, C4_04090C_A, C4_04120C_A, C4_04130W_A, C4_04140W_A, C4_04160W_A, C4_04180C_A, C4_04190C_A, C4_04230W_A, C4_04240C_A, C4_04250W_A, C4_04270W_A, C4_04280C_A, C4_04300C_A, C4_04330C_A, C4_04350W_A, C4_04360W_A, C4_04380C_A, C4_04390W_A, C4_04400C_A, C4_04440W_A, SAK1, C4_04500C_A,
C4_04510W_A, C4_04520W_A, OMA1, C4_04560C_A, C4_04600C_A, C4_04620C_A, C4_04630C_A, C4_04650W_A, C4_04660C_A, C4_04670C_A, C4_04720W_A, C4_04750W_A, C4_04760C_A, C4_04800W_A, C4_04810C_A, C4_04820C_A, C4_04860W_A, C4_04870C_A, C4_04920W_A, C4_04930C_A, C4_04950W_A, C4_04970C_A, C4_04980W_A, C4_04990C_A, C4_05000W_A,
C4_05010W_A, HUB1, C4_05080C_A, C4_05160C_A, C4_05180C_A, C4_05200C_A, PIS1, C4_05220C_A, C4_05230C_A, C4_05250W_A, C4_05260W_A, C4_05310W_A, C4_05330C_A, C4_05340W_A, C4_05350W_A, C4_05360C_A, C4_05380C_A, C4_05390W_A, C4_05400C_A, C4_05440C_A, C4_05580C_A, C4_05590W_A, SEG1, C4_05620C_A, C4_05630W_A,
C4_05640C_A, C4_05650W_A, C4_05730W_A, C4_05740C_A, C4_05790W_A, C4_05800C_A, C4_05810W_A, C4_05820W_A, C4_05830W_A, C4_05850C_A, C4_05860W_A, C4_05870C_A, C4_05890W_A, C4_05900C_A, C4_05970W_A, C4_05980C_A, REV1, C4_06040W_A, MZT1, C4_06090C_A, NUM11, C4_06140C_A, C4_06150C_A, C4_06160W_A, C4_06170C_A,
C4_06200W_A, C4_06210C_A, C4_06220C_A, C4_06230C_A, C4_06240W_A, C4_06280C_A, C4_06290W_A, C4_06360C_A, C4_06370C_A, SYF1, C4_06420W_A, C4_06430C_A, C4_06440C_A, C4_06450W_A, TCA17, C4_06470W_A, CCJ1, C4_06620C_A, C4_06640C_A, C4_06650W_A, C4_06660W_A, C4_06670W_A, C4_06680C_A, C4_06690C_A, C4_06710W_A,
C4_06730C_A, C4_06740C_A, C4_06770W_A, C4_06790W_A, RVB1, C4_06810C_A, C4_06840W_A, C4_06850C_A, C4_06860C_A, SEM1, C4_06910W_A, C4_06940C_A, C4_06950W_A, C4_06960W_A, MNN46, C4_07000W_A, C4_07010C_A, C4_07020C_A, C4_07040W_A, C4_07060W_A, C4_07080C_A, BRR2, C4_07130W_A, C4_07140W_A, C4_07150W_A,
C4_07160W_A, C4_07170C_A, C4_07200C_A, C4_07210W_A, C4_07220C_A, C4_07240W_A, C5_00030W_A, C5_00040C_A, C5_00050W_A, C5_00060C_A, C5_00080C_A, C5_00090C_A, C5_00100C_A, C5_00120W_A, C5_00130C_A, C5_00140C_A, C5_00150C_A, C5_00160W_A, C5_00170W_A, C5_00230C_A, C5_00250C_A, C5_00260W_A, C5_00280C_A, C5_00310C_A, C5_00320W_A,
C5_00330C_A, EIP1, C5_00350C_A, C5_00380W_A, C5_00390C_A, C5_00400C_A, C5_00510W_A, C5_00530W_A, C5_00550C_A, UBC13, DNF2, C5_00580W_A, C5_00600C_A, C5_00610C_A, C5_00620W_A, C5_00750C_A, C5_00760W_A, C5_00780C_A, C5_00790C_A, C5_00800C_A, C5_00810C_A, C5_00820W_A, C5_00840W_A, C5_00850C_A, C5_00920W_A,
SET5, C5_01000C_A, C5_01020C_A, C5_01040W_A, C5_01050C_A, C5_01070C_A, C5_01090C_A, C5_01110W_A, PPR4, C5_01170W_A, C5_01190W_A, C5_01200W_A, C5_01220W_A, C5_01230C_A, C5_01260W_A, C5_01290C_A, C5_01300C_A, C5_01310W_A, C5_01350W_A, C5_01410C_A, C5_01420W_A, C5_01430C_A, C5_01440C_A, C5_01470C_A, C5_01490C_A,
C5_01530C_A, C5_01540W_A, C5_01550C_A, C5_01560C_A, C5_01590W_A, C5_01610W_A, C5_01710C_A, C5_01730W_A, C5_01870W_A, C5_01880C_A, C5_01890W_A, C5_01900C_A, INP54, C5_01930W_A, RIB2, C5_01960C_A, C5_01980C_A, C5_01990W_A, C5_02010C_A, C5_02020C_A, C5_02040W_A, DOP1, C5_02060W_A, C5_02070C_A, C5_02110W_A,
C5_02140C_A, C5_02190C_A, C5_02200W_A, C5_02210W_A, C5_02220C_A, PRE4, C5_02280C_A, C5_02310C_A, C5_02320C_A, C5_02330W_A, C5_02350C_A, C5_02360C_A, OPY1, SRG1, C5_02390C_A, C5_02400W_A, C5_02410C_A, BUD32, C5_02450W_A, C5_02480W_A, C5_02500C_A, C5_02510C_A, C5_02520W_A, C5_02560C_A, C5_02580W_A,
C5_02590C_A, C5_02620C_A, C5_02640W_A, C5_02660C_A, C5_02680W_A, C5_02690W_A, C5_02730C_A, C5_02740W_A, HIR2, C5_02780W_A, C5_02810W_A, C5_02820C_A, C5_02830W_A, SPT8, C5_02920W_A, C5_02980C_A, C5_02990W_A, C5_03000C_A, SNU66, C5_03030W_A, C5_03040W_A, RUT1, C5_03100C_A, C5_03110C_A, C5_03120W_A,
C5_03140C_A, C5_03150W_A, C5_03170C_A, C5_03210C_A, C5_03260C_A, C5_03290C_A, C5_03300C_A, C5_03370C_A, LSM7, C5_03410C_A, C5_03430W_A, C5_03460C_A, C5_03470C_A, C5_03480C_A, C5_03490C_A, C5_03510C_A, C5_03520W_A, C5_03530C_A, C5_03550W_A, C5_03560W_A, C5_03570W_A, C5_03640W_A, C5_03650C_A, C5_03670C_A, C5_03690W_A,
C5_03700C_A, C5_03710C_A, C5_03730W_A, C5_03740W_A, C5_03770C_A, C5_03780C_A, C5_03800W_A, C5_03810C_A, C5_03830C_A, C5_03840W_A, C5_03850W_A, C5_03870C_A, C5_03880C_A, C5_03910C_A, C5_03920C_A, C5_03930C_A, C5_03940C_A, C5_03950W_A, C5_03960W_A, C5_03970W_A, C5_03980W_A, C5_04010C_A, C5_04030W_A, C5_04050W_A, CWC25,
C5_04120C_A, C5_04140W_A, C5_04150C_A, C5_04170W_A, C5_04180W_A, C5_04260W_A, C5_04290C_A, C5_04300C_A, C5_04310W_A, C5_04320C_A, C5_04330W_A, C5_04340W_A, C5_04350C_A, C5_04360C_A, C5_04380C_A, C5_04390C_A, C5_04410C_A, C5_04420W_A, C5_04460C_A, C5_04470C_A, C5_04480C_A, C5_04530W_A, C5_04540C_A, C5_04550W_A, CSU57,
C5_04610W_A, C5_04620C_A, SPT4, C5_04640C_A, C5_04690C_A, C5_04710W_A, C5_04720C_A, C5_04770W_A, C5_04790C_A, C5_04840C_A, C5_04850W_A, C5_04860C_A, C5_04870W_A, C5_04890C_A, C5_04900C_A, C5_04910W_A, C5_04920C_A, C5_04940W_A, C5_04950C_A, C5_04960W_A, C5_04980W_A, C5_04990W_A, C5_05000C_A, C5_05010W_A, C5_05020C_A,
C5_05040W_A, C5_05060C_A, C5_05070W_A, MSS2, C5_05130C_A, C5_05140W_A, C5_05150C_A, C5_05180W_A, C5_05200C_A, C5_05210W_A, COR1, C5_05240C_A, C5_05250C_A, PSY4, C5_05270C_A, C5_05340W_A, C5_05350W_A, C5_05360C_A, C5_05440C_A, C5_05460C_A, C5_05510C_A, C6_00080C_A, C6_00090W_A, RHT1, C6_00120W_A,
C6_00170C_A, C6_00180C_A, C6_00190W_A, NUO3, C6_00210W_A, C6_00230W_A, C6_00240C_A, C6_00250W_A, C6_00260W_A, C6_00270W_A, C6_00290W_A, C6_00310W_A, OCT1, C6_00360C_A, C6_00380C_A, C6_00390W_A, C6_00400C_A, C6_00430C_A, C6_00490W_A, C6_00500C_A, SME1, C6_00540W_A, C6_00550W_A, C6_00560W_A, C6_00630W_A,
C6_00640C_A, C6_00660C_A, C6_00680C_A, C6_00690W_A, C6_00700C_A, C6_00710W_A, C6_00730W_A, C6_00760W_A, C6_00770C_A, C6_00800C_A, C6_00810C_A, GPX31, C6_00890W_A, C6_00900C_A, AIP5, C6_00920W_A, C6_00930C_A, C6_00940C_A, C6_00980C_A, AEP1, C6_01020W_A, C6_01040C_A, C6_01050W_A, C6_01080C_A, C6_01090C_A,
C6_01120C_A, C6_01130W_A, C6_01200W_A, C6_01210W_A, C6_01220C_A, C6_01300W_A, C6_01330C_A, C6_01340C_A, C6_01350W_A, C6_01360W_A, C6_01370W_A, C6_01380C_A, C6_01400W_A, C6_01420C_A, C6_01450C_A, C6_01460C_A, C6_01470W_A, C6_01480W_A, C6_01490C_A, C6_01520W_A, C6_01550C_A, C6_01560W_A, C6_01590W_A, C6_01620W_A, GBU1,
C6_01750C_A, C6_01780C_A, C6_01810W_A, C6_01850W_A, C6_01870C_A, C6_01880W_A, C6_01890C_A, C6_01920C_A, C6_01940W_A, C6_01950C_A, C6_01960W_A, C6_01980C_A, C6_02020C_A, C6_02030C_A, SLM2, C6_02090C_A, CMI1, C6_02110W_A, C6_02140W_A, C6_02150C_A, C6_02160W_A, C6_02180W_A, C6_02190C_A, C6_02200C_A, C6_02210W_A,
C6_02230W_A, C6_02250W_A, C6_02280W_A, C6_02290C_A, C6_02300C_A, C6_02310W_A, C6_02330W_A, C6_02350C_A, C6_02370C_A, C6_02380W_A, C6_02410W_A, C6_02420W_A, C6_02430W_A, C6_02450W_A, C6_02460C_A, C6_02470W_A, C6_02480W_A, C6_02490C_A, C6_02530C_A, C6_02540C_A, C6_02560W_A, C6_02580W_A, C6_02620C_A, VPS9, C6_02640C_A,
C6_02650C_A, C6_02660C_A, C6_02680W_A, C6_02690C_A, C6_02720C_A, C6_02740W_A, C6_02760W_A, C6_02790C_A, C6_02800W_A, C6_02810C_A, C6_02880W_A, C6_02900C_A, C6_02930W_A, C6_02940C_A, C6_02950C_A, C6_02960W_A, C6_02970C_A, C6_02980C_A, C6_02990W_A, C6_03000C_A, C6_03040C_A, C6_03050C_A, C6_03070C_A, C6_03090W_A, C6_03110C_A,
C6_03130W_A, C6_03150C_A, C6_03180C_A, EMF1, C6_03210C_A, C6_03220W_A, C6_03240W_A, C6_03260W_A, C6_03280W_A, C6_03290W_A, C6_03300C_A, C6_03310W_A, C6_03320W_A, C6_03330C_A, C6_03360C_A, C6_03370W_A, C6_03380W_A, C6_03390W_A, C6_03420W_A, C6_03430C_A, C6_03440W_A, C6_03460W_A, C6_03470W_A, C6_03520C_A, C6_03530C_A,
C6_03540W_A, C6_03550C_A, C6_03570W_A, CCZ1, C6_03590C_A, C6_03600C_A, C6_03620C_A, C6_03730C_A, C6_03740W_A, C6_03780C_A, C6_03800C_A, PHO80, C6_03820C_A, C6_03880W_A, C6_03910C_A, C6_03950C_A, C6_03960W_A, C6_03990C_A, C6_04050W_A, C6_04060W_A, C6_04070C_A, C6_04080W_A, C6_04100W_A, C6_04110W_A, C6_04120C_A,
C6_04140C_A, C6_04150W_A, C6_04180W_A, C6_04190C_A, C6_04230W_A, C6_04240W_A, C6_04250W_A, C6_04260C_A, C6_04280W_A, C6_04290W_A, C6_04300W_A, C6_04320C_A, C6_04340W_A, C6_04370W_A, C6_04410C_A, C6_04420W_A, C6_04440C_A, C6_04450W_A, C6_04470C_A, C6_04480C_A, C6_04510C_A, C6_04530C_A, C6_04550C_A, C6_04560W_A, C6_04650W_A,
C7_00010C_A, C7_00030W_A, C7_00040C_A, C7_00060C_A, C7_00070C_A, C7_00120W_A, C7_00130W_A, C7_00140C_A, C7_00150W_A, C7_00160C_A, C7_00190W_A, C7_00200W_A, C7_00210C_A, C7_00220W_A, C7_00230W_A, C7_00240W_A, C7_00250C_A, C7_00260C_A, C7_00270W_A, C7_00300W_A, C7_00310C_A, C7_00330C_A, C7_00340C_A, C7_00350C_A, C7_00380W_A,
C7_00410C_A, C7_00420C_A, C7_00430W_A, C7_00450C_A, C7_00460W_A, C7_00490C_A, CTR9, C7_00580C_A, C7_00590W_A, C7_00600C_A, C7_00610C_A, C7_00630C_A, INP52, C7_00680W_A, C7_00760C_A, C7_00770W_A, C7_00780W_A, C7_00790W_A, C7_00810W_A, C7_00830C_A, C7_00840C_A, C7_00850W_A, GDA100, C7_00880C_A, C7_00910C_A,
C7_00920C_A, KEX1, C7_01010W_A, C7_01020C_A, C7_01030C_A, C7_01040C_A, C7_01050W_A, C7_01060W_A, MSC3, C7_01100C_A, C7_01150W_A, C7_01160C_A, C7_01170C_A, MDM12, C7_01190W_A, C7_01210C_A, C7_01230C_A, C7_01270C_A, C7_01280C_A, C7_01320W_A, C7_01350C_A, FMP28, QCE1, C7_01380W_A, C7_01390W_A,
C7_01400C_A, C7_01430C_A, C7_01440W_A, SPC72, C7_01480W_A, C7_01490W_A, C7_01500W_A, C7_01510W_A, C7_01570C_A, COE2, C7_01600W_A, C7_01610W_A, C7_01650W_A, C7_01660C_A, C7_01670W_A, C7_01680C_A, C7_01690W_A, C7_01700W_A, C7_01710W_A, C7_01720W_A, C7_01740C_A, MCP1, NSL1, C7_01880C_A, C7_01910C_A,
C7_01930C_A, C7_01940C_A, C7_01950W_A, C7_01960W_A, C7_01990C_A, C7_02000C_A, C7_02010C_A, C7_02080W_A, C7_02090C_A, C7_02100W_A, C7_02110W_A, C7_02120C_A, C7_02130W_A, C7_02140W_A, C7_02160W_A, C7_02170C_A, C7_02210W_A, C7_02220C_A, C7_02250W_A, C7_02290W_A, C7_02310C_A, C7_02340C_A, C7_02350C_A, C7_02360W_A, C7_02370W_A,
C7_02420C_A, C7_02430C_A, C7_02450W_A, C7_02460C_A, C7_02470C_A, C7_02480W_A, LSM4, C7_02520W_A, C7_02530C_A, C7_02540W_A, C7_02550C_A, C7_02560W_A, C7_02600C_A, C7_02610C_A, C7_02630W_A, C7_02660C_A, C7_02670W_A, EPT1, C7_02780W_A, C7_02850W_A, DOA10, C7_02920W_A, C7_02930C_A, C7_02960C_A, C7_03000C_A,
SAP190, C7_03030W_A, C7_03040W_A, C7_03050W_A, C7_03140W_A, C7_03150W_A, C7_03160W_A, C7_03200C_A, C7_03210W_A, C7_03230C_A, C7_03240W_A, C7_03260C_A, C7_03270W_A, C7_03280C_A, C7_03310W_A, C7_03350C_A, C7_03370C_A, C7_03380W_A, C7_03400C_A, C7_03410C_A, C7_03460W_A, C7_03470W_A, C7_03480W_A, C7_03500W_A, C7_03550C_A,
C7_03560W_A, C7_03580C_A, C7_03590C_A, SDD3, C7_03620C_A, C7_03640C_A, C7_03650W_A, C7_03660C_A, C7_03680W_A, C7_03690W_A, C7_03730C_A, C7_03760W_A, C7_03780C_A, C7_03800W_A, C7_03820C_A, C7_03830C_A, C7_03840W_A, C7_03850W_A, C7_03860W_A, C7_03880C_A, C7_03890C_A, C7_03970C_A, C7_03980W_A, C7_03990C_A, C7_04000W_A,
SSQ1, C7_04060W_A, C7_04080C_A, C7_04090C_A, ENV7, C7_04120W_A, C7_04140C_A, C7_04150W_A, C7_04160W_A, C7_04170W_A, C7_04200C_A, C7_04210C_A, C7_04240C_A, C7_04260W_A, C7_04280C_A, SYF2, C7_04310C_A, C7_04320W_A, C7_04340C_A, CAC2, CAF16, CAG1, CAK1, CAM1, CAM1-1,
CAN1, CAN2, CAN3, CAP1, CAP4, CAR1, CAR2, CAS1, CAS4, CAS5, CAT1, CAT2, CAT8, CBF1, CBK1, CBP1, CBR1, CCC1, CCC2, CCE1, CCH1, CCN1, CCP1, CCR4, CCS1,
CCT2, CCT3, CCT5, CCT6, CCT7, CCT8, CCW14, CDA2, CDC10, CDC11, CDC12, CDC13, CDC14, CDC15, CDC19, CDC20, CDC21, CDC23, CDC24, CDC27, CDC28, CDC3, CDC34, CDC37, CDC39,
CDC4, CDC42, CDC43, CDC45, CDC46, CDC47, CDC48, CDC5, CDC50, CDC53, CDC54, CDC55, CDC6, CDC60, CDC68, CDC7, CDC73, CDG1, CDH1, CDL1, CDR1, CDR11, CDR2, CDR3, CDR4,
CDS1, CEF1, CEF3, CEK1, CEM1, CET1, CEX1, CFL1, CFL11, CFL2, CFL4, CFL5, CGR1, CGT1, CHA1, CHC1, CHK1, CHL4, CHO1, CHO2, CHR1, CHS1, CHS2, CHS3, CHS4,
CHS5, CHS6, CHS7, CHS8, CHT1, CHT2, CHT3, CHT4, CIC1, CIP1, CIRT4B, CIS2, CIT1, CKA1, CKA2, CKB1, CKB2, CKS1, CLA4, CLB2, CLB4, CLC1, CLG1, CLN3, CMD1,
CMK1, CMK2, CMP1, CM_00240W, CM_00340W, CNB1, CNH1, CNS1, CNT, COB, COF1, COG4, COI1, COQ3, COQ4, COQ5, COQ6, COX11, COX13, COX15, COX17, COX19, COX2, COX4, COX5,
COX6, COX7, COX8, COX9, CPA1, CPA2, CPH1, CPH2, CPP1, CPR3, CPR6, CPY1, CRC1, CRD2, CRG1, CRH11, CRH12, CRK1, CRL1, CRM1, CRN1, CRP1, CRZ1, CRZ2, CR_00010C_A,
CR_00040C_A, CR_00060C_A, CR_00090C_A, CR_00110W_A, CR_00130C_A, CR_00160C_A, NGS1, CR_00220W_A, CR_00230W_A, CR_00270C_A, CR_00280C_A, CR_00290W_A, CR_00310C_A, CR_00340C_A, CR_00350W_A, CR_00370W_A, CR_00380W_A, CR_00420W_A, CR_00430C_A, CR_00460C_A, CR_00470W_A, CR_00490W_A, CR_00530W_A, CR_00570W_A, CR_00600C_A,
VHR1, CR_00650W_A, CR_00660W_A, CR_00670C_A, CR_00690C_A, CR_00700W_A, CR_00710C_A, CR_00750C_A, CR_00810W_A, CR_00820C_A, CR_00830W_A, CR_00870C_A, CR_00880W_A, CR_00890C_A, CR_00910W_A, CAB3, CR_00990W_A, CR_01020C_A, PRP40, CR_01070W_A, CR_01080W_A, CR_01090W_A, CR_01100C_A, TAF10, CR_01130W_A,
